Reaction: Reduced FMN + Oxygen <=> FMN-N5-peroxide
KEGG reaction R12756

[Equation]
Reduced FMN + Oxygen <=> FMN-N5-peroxide

[Compounds]
  Oxygen (C00007, O2)
  Reduced FMN (C01847, C17H23N4O9P)
  FMN-N5-peroxide (C22379, C17H23N4O11P)

[Enzymes]
  dibenzothiophene sulfone monooxygenase (EC 1.14.14.22)
  pyrimidine oxygenase (EC 1.14.99.46)

[Comment]
  Reaction class
  RC03556  C01847_C22379
